Polyunsaturated fatty acid biosynthesis in Xenopus laevis (African clawed frog)

Class: Lipid metabolism

Member: Very long chain fatty acid elongase 5, gene elovl5, UniProt Q32NI8, EC 2.3.1.199
  a very-long-chain acyl-CoA + malonyl-CoA + H(+) => a very-long-chain 3-oxoacyl-CoA + CO2 + CoA [RHEA:32727]
  (6Z,9Z,12Z)-octadecatrienoyl-CoA + malonyl-CoA + H(+) => 3-oxo-(8Z,11Z,14Z)-eicosatrienoyl-CoA + CO2 + CoA [RHEA:35379]
  (9Z,12Z,15Z)-octadecatrienoyl-CoA + malonyl-CoA + H(+) => (11Z,14Z,17Z)-3-oxoeicosatrienoyl-CoA + CO2 + CoA [RHEA:36523]
  (9Z)-hexadecenoyl-CoA + malonyl-CoA + H(+) => 3-oxo-(11Z)-octadecenoyl-CoA + CO2 + CoA [RHEA:39675]
  (9Z)-octadecenoyl-CoA + malonyl-CoA + H(+) => 3-oxo-(11Z)-eicosenoyl-CoA + CO2 + CoA [RHEA:36511]
  (11Z)-octadecenoyl-CoA + malonyl-CoA + H(+) => 3-oxo-(13Z)-eicosenoyl-CoA + CO2 + CoA [RHEA:39679]
  (9Z,12Z)-octadecadienoyl-CoA + malonyl-CoA + H(+) => (11Z,14Z)-3-oxoicosa-11,14-dienoyl-CoA + CO2 + CoA [RHEA:36503]
  (6Z,9Z,12Z,15Z)-octadecatetraenoyl-CoA + malonyl-CoA + H(+) => 3-oxo-(8Z,11Z,14Z,17Z)-eicosatetraenoyl-CoA + CO2 + CoA [RHEA:35391]
  (5Z,8Z,11Z,14Z)-eicosatetraenoyl-CoA + malonyl-CoA + H(+) => (7Z,10Z,13Z,16Z)-3-oxodocosatetraenoyl-CoA + CO2 + CoA [RHEA:36475]
  (5Z,8Z,11Z,14Z,17Z)-eicosapentaenoyl-CoA + malonyl-CoA + H(+) => 3-oxo-(7Z,10Z,13Z,16Z,19Z)-docosapentaenoyl-CoA + CO2 + CoA [RHEA:36483]
  Location: Endoplasmic reticulum membrane; Multi-pass membrane protein. Cell projection, dendrite
  Evidence for the pathway: by sequence model
Member: Fatty acid desaturase 2, gene fads2, UniProt Q6DDK2, EC 1.14.19.-
  Location: Endoplasmic reticulum membrane; Multi-pass membrane protein
  Function: Component of a lipid metabolic pathway that catalyzes biosynthesis of highly unsaturated fatty acids (HUFA) from precursor essential polyunsaturated fatty acids (PUFA) linoleic acid (LA) (18:2n-6) and alpha-linolenic acid (ALA) (18:3n-3). Catalyzes the first and rate limiting step in this pathway which is the desaturation of LA (18:2n-6) and ALA (18:3n-3) into gamma-linoleic acid (GLA) (18:3n-6) and stearidonic acid (18:4n-3) respectively and other desaturation steps. Highly unsaturated fatty acids (HUFA) play pivotal roles in many biological functions (By similarity).
